Ortholog: chalcononaringenin 2'-O-glucosyltransferase
KEGG ortholog K13078
Symbol: DICGT
EC: 2.4.1.-

Reactions catalysed:
* Naringenin chalcone + UDP-glucose <=> Phlorizin chalcone + UDP (R08013)

Pathways:
* Flavonoid biosynthesis (map00941)

Cross-references:
* CAZy: GT1

References:
* Ogata J et al. Cloning and heterologous expression of cDNAs encoding flavonoid glucosyltransferases from Dianthus caryophyllus. Plant Biotechnol 21:367-375 (2004) doi:10.5511/plantbiotechnology.21.367
